Mrps28 (MGI:MGI:1913480)
GO-CAM causal activity model. Organism: Mus musculus.

Other statements:
- Mrps28 (located in mitochondrion) [high throughput direct assay: PMID 18614015]